MNXR135309: FORMYLTHFGLUSYNTH-RXN.c

Reaction: ATP + L-glutamate = ADP + phosphate
Not balanced or not checked.
EC numbers: 6.3.2.17 (tetrahydrofolate synthase)

The same reaction in each source database:
- ModelSEED rxn06627 (FORMYLTHFGLUSYNTH-RXN.c; FPGS; N10-formyltetrahydropteroyldiglutamate synthetase; Tetrahydrofolyl-[Glu](n):L-glutamate gamma-ligase (ADP-forming); folate polyglutamate synthetase; folylpoly(gamma-glutamate) synthase; folylpoly-gamma-glutamate synthase; folylpoly-gamma-glutamate synthetase-dihydrofolate synthetase; folylpolyglutamate synthase; folylpolyglutamate synthetase; folylpolyglutamyl synthetase; formyltetrahydropteroyldiglutamate synthetase; tetrahydrofolate synthase; tetrahydrofolate:L-glutamate gamma-ligase (ADP-forming); tetrahydrofolylpolyglutamate synthase; tetrahydropteroyl-[gamma-Glu]n:L-glutamate gamma-ligase (ADP-forming); tetrahydropteroyl-gamma-polyglutamate:L-glutamate gamma-ligase (ADP-forming)): ATP + L-Glutamate = ADP + Phosphate
- ModelSEED rxn19712 (tetrahydrofolylpolyglutamate synthase; FOLYLPOLYGLUTAMATESYNTH-RXN.d; FPGS; N10-formyltetrahydropteroyldiglutamate synthetase; Tetrahydrofolyl-[Glu](n):L-glutamate gamma-ligase (ADP-forming); folate polyglutamate synthetase; folylpoly(gamma-glutamate) synthase; folylpoly-gamma-glutamate synthase; folylpoly-gamma-glutamate synthetase-dihydrofolate synthetase; folylpolyglutamate synthase; folylpolyglutamate synthetase; folylpolyglutamyl synthetase; formyltetrahydropteroyldiglutamate synthetase; tetrahydrofolate synthase; tetrahydrofolate:L-glutamate gamma-ligase (ADP-forming); tetrahydropteroyl-[gamma-Glu]n:L-glutamate gamma-ligase (ADP-forming); tetrahydropteroyl-gamma-polyglutamate:L-glutamate gamma-ligase (ADP-forming)): ATP + L-Glutamate = ADP + Phosphate
- ModelSEED rxn19713 (tetrahydrofolylpolyglutamate synthase; FOLYLPOLYGLUTAMATESYNTH-RXN.m; FPGS; N10-formyltetrahydropteroyldiglutamate synthetase; Tetrahydrofolyl-[Glu](n):L-glutamate gamma-ligase (ADP-forming); folate polyglutamate synthetase; folylpoly(gamma-glutamate) synthase; folylpoly-gamma-glutamate synthase; folylpoly-gamma-glutamate synthetase-dihydrofolate synthetase; folylpolyglutamate synthase; folylpolyglutamate synthetase; folylpolyglutamyl synthetase; formyltetrahydropteroyldiglutamate synthetase; tetrahydrofolate synthase; tetrahydrofolate:L-glutamate gamma-ligase (ADP-forming); tetrahydropteroyl-[gamma-Glu]n:L-glutamate gamma-ligase (ADP-forming); tetrahydropteroyl-gamma-polyglutamate:L-glutamate gamma-ligase (ADP-forming)): ATP + L-Glutamate = ADP + Phosphate
